MNXR161717: Phospholipid: diacylglycerol acyltransferase (14:0/20:5(5Z,8Z,11Z,14Z,17Z)/16:0)

Reaction: 1,2-Diacyl-sn-glycerol(14:0/20:5(5Z,8Z,11Z,14Z,17Z)) + Phosphatidylethanolamine(16:1(9Z)/16:0) = Triacylglycerol (14:0/20:5(5Z,8Z,11Z,14Z,17Z)/16:0) + a 1-acyl-sn-glycero-3-phosphoethanolamine (n-C16:1)
Not balanced or not checked.
Compounds:
- 1,2-Diacyl-sn-glycerol(14:0/20:5(5Z,8Z,11Z,14Z,17Z)) (MNXM1091508; biggM:12dgr140205n3)
- Phosphatidylethanolamine(16:1(9Z)/16:0) (MNXM1093856; biggM:pe1619Z160)
- Triacylglycerol (14:0/20:5(5Z,8Z,11Z,14Z,17Z)/16:0) (MNXM1094163; biggM:tag140205n3160)
- a 1-acyl-sn-glycero-3-phosphoethanolamine (n-C16:1) (MNXM6601; metacycM:CPD0-2151), C21H42NO7P, charge 0, SMILES CCCCCCCCC=CCCCCCC(=O)OC[C@@H](O)COP(=O)([O-])OCC[NH3+]

The same reaction in each source database:
- BiGG PLDAGAT_MYRS_EPA_PALM_PE_11_c (Phospholipid: diacylglycerol acyltransferase (14:0/20:5(5Z,8Z,11Z,14Z,17Z)/16:0)): 1-Acyl-sn-glycero-3-phosphoethanolamine (n-C16:1) + Triacylglycerol (14:0/20:5(5Z,8Z,11Z,14Z,17Z)/16:0) = 1,2-Diacyl-sn-glycerol(14:0/20:5(5Z,8Z,11Z,14Z,17Z)) + Phosphatidylethanolamine(16:1(9Z)/16:0)
